Relations of Homo sapiens RDH16 in Comparative Toxicogenomics Database, through Pathway Commons
Gene-to-gene relations here were derived automatically, often by joining two papers through a shared chemical. They need not mean that one gene acts on the other.

RDH16 has its expression controlled by TGFB1 [PMID 30165855].
RDH16 is affected by 17beta-estradiol [PMID 20106945, 30165855]; 2,3,7,8-tetrachlorodibenzodioxine [PMID 20106945, 22298810, 26159488, 26377647, 28213091]; Lasiocarpine [PMID 32234424]; N-Nitrosopyrrolidine [PMID 32234424]; O-methyleugenol [PMID 32234424]; aflatoxin B1 [PMID 20106945, 22100608, 27153756, 30157460]; benzo[a]pyrene [PMID 20106945, 27901495, 32234424, 35870112]; bisphenol A [PMID 31715268]; chenodeoxycholic acid [PMID 33819548]; cyclosporin A [PMID 20106945, 33819548]; deoxycholic acid [PMID 33819548]; glycochenodeoxycholic acid [PMID 33819548]; glycocholic acid [PMID 33819548]; glycodeoxycholic acid [PMID 33819548]; nefazodone [PMID 33819548]; paracetamol [PMID 21420995, 29067470, 29246445, 33387578, 33819548]; perfluorononanoic acid [PMID 32588087]; sodium arsenite [PMID 29301061, 36209798]; tartrazine [PMID 33819548]; valproic acid [PMID 29154799, 29501571].